MNXR159226: Lysophospholipase(lysophosphatidyl ethanolamine,C18:2)

Reaction: Lysophosphatidyl ethanolamine(plasmodium,C18:2) + H2O = (9Z,12Z)-octadecadienoate + glycerophosphatidylethanolamine
Not balanced or not checked.
Compounds:
- Lysophosphatidyl ethanolamine(plasmodium,C18:2) (MNXM1093308; biggM:lpe_pf_18_2)
- H2O (WATER; mnx:WATER), H2O, charge 0, SMILES [H]O[H]
- (9Z,12Z)-octadecadienoate (MNXM1108069; chebi:30245), C18H31O2, charge -1, SMILES CCCCC/C=C\C/C=C\CCCCCCCC(=O)[O-]
- glycerophosphatidylethanolamine (MNXM1364224; chebi:52330), C5H14NO6P, charge 0, SMILES NCCOP(=O)(O)OCC(O)CO

The same reaction in each source database:
- BiGG LPASE_2_18_2 (Lysophospholipase(lysophosphatidyl ethanolamine,C18:2)): Sn-Glycero-3-phosphoethanolamine + H+ + Linoleic acid (all cis C18:2) n-6 = H2O H2O + Lysophosphatidyl ethanolamine(plasmodium,C18:2)
